Tubulin beta chain (gene TUBB, UniProt P07437, HMDBP08048, locus 6p21.33); also called Tubulin beta-5 chain

Organism: Homo sapiens
Location: Cytoplasmic
General function: Involved in structural molecule activity
Specific function: Tubulin is the major constituent of microtubules. It binds two moles of GTP, one at an exchangeable site on the beta chain and one at a non-exchangeable site on the alpha-chain
Domains: Tubulin (PF00091), Tubulin_C (PF03953)

Associated metabolites
Calcium; Guanosine triphosphate; Vinorelbine (PMID 17139284, 17016423, 9515574, 7740336, 20403547); Vincristine (PMID 17139284, 17016423, 19277662, 20442307); Vinblastine (PMID 18220533, 1818332, 9664292, 15579115, 14619954); Podofilox (PMID 2011590); Colchicine (PMID 16166440, 19527023, 20814887, 15720245)

Gene Ontology
Component: microtubule; macromolecular complex; protein complex
Function: guanyl nucleotide binding; gtpase activity; structural molecule activity; gtp binding; guanyl ribonucleotide binding; binding; nucleoside-triphosphatase activity; purine nucleotide binding; pyrophosphatase activity; hydrolase activity, acting on acid anhydrides, in phosphorus-containing anhydrides; hydrolase activity, acting on acid anhydrides; hydrolase activity; catalytic activity; nucleotide binding
Process: protein complex assembly; cellular process; cellular component organization or biogenesis; cellular component organization; cellular component assembly; macromolecular complex assembly; cellular protein complex assembly; microtubule-based process; microtubule-based movement; protein polymerization

References
PMID 15489334, PMID 15592455, PMID 19608861, PMID 18781797, PMID 19534553, PMID 19007248, PMID 19524510, PMID 6688039, PMID 6865944, PMID 11504633